A compound

Properties:
* Formula: C26H42N7O20P3S
* Exact mass: 897.1418
* Mol weight: 897.64

Reactions:
* Glutaconyl-1-CoA + H2O <=> this compound (R03937, EC 4.2.1.-)
* Acetyl-CoA + 2-Hydroxyglutarate <=> Acetate + this compound (R04000, EC 2.8.3.12)

Pathways:
* Butanoate metabolism (map00650)
* Metabolic pathways (map01100)

Classification:
* Lipids > FA  Fatty acyls > FA07 Fatty esters > FA0705 Fatty acyl CoAs

Name of this compound: 2-Hydroxyglutaryl-CoA
KEGG compound C03058

Cross-references:
* PubChem: 5958
* ChEBI: 28578
* LIPIDMAPS: LMFA07050183
* J-GLOBAL: J1.907.425K
